Deoxycytidine Monophosphate
Danio rerio, Comparative Toxicogenomics Database, MeSH D003843

Effects on cell and tissue processes:
- [[Cadmium co-treated with [Polyvinyl Chloride results in increased abundance of Microplastics]] affects metabolic process] which results in decreased abundance of Deoxycytidine Monophosphate, in Intestines (PMID 39288879)
